EC 2.7.7.102: DNA primase AEP (BRENDA) (part 2 of 2)

Subunits:
- x * 35700, subunit PriL, plus x * 37600, subunit PriS; Saccharolobus solfataricus [Lao-Sirieix 2004]
- x * 40270, caculated from sequence; Pyrococcus horikoshii [Ito 2001]
- x * 40772, calculated from sequecne; Pyrococcus furiosus [Bocquier 2001]
- x * 41000, subunit PrimS, plus x * 46000, subunit PrimL, claculated from sequence; Pyrococcus abyssi [Le Breton 2007]
- x * 44700, recombinant subunit PriS, SDS-PAGE; Methanocaldococcus jannaschii [Desogus 1999]
- heterotrimer 1 * 35734 (subunit PriS) + 1 * 37598 (subunit PriL) and 1 * 18029 (subunit PriX), calculated from sequence. PriX is essential for primer synthesis and is structurally related to the Fe-S cluster domain of eukaryotic PriL. PriX contains a nucleotide-binding site required for primer synthesis. A primase chimera, where PriX is fused to a truncated version of PriL lacking the Fe-S cluster domain retains wild type levels of primer synthesis; Saccharolobus solfataricus [Holzer 2017]

pH optimum:
- 7.5 (assay at); Sulfolobus islandicus [Lipps 2003, Beck 2007a, Beck 2010a]
- 8 (assay at); Pyrococcus horikoshii [Ito 2001]
- 8.1; Methanocaldococcus jannaschii [Desogus 1999]
- 8.5 (50 mM Tris-HCl buffer); Saccharolobus solfataricus [Zuo 2010]

Temperature optimum:
- 37 °C (assay at); Pyrococcus horikoshii [Ito 2001]
- 50 °C (assay at); Sulfolobus islandicus [Beck 2007a, Beck 2010a]
- 50-60 °C; Sulfolobus islandicus [Lipps 2003]
- 60 °C (substrate poly(dT)); Methanocaldococcus jannaschii [Desogus 1999]
- 60-75 °C (substrate poly(dC)); Methanocaldococcus jannaschii [Desogus 1999]
- 70 °C; Saccharolobus solfataricus [Zuo 2010]

Temperature range:
- 50 °C (poor activity below); Saccharolobus solfataricus [Zuo 2010]
- 60 °C (poor activity at 60°C); Pyrococcus horikoshii [Ito 2001]

Thermal stability:
- 60 °C (1 h, 20% loss of activity); Methanocaldococcus jannaschii [Desogus 1999]
- 70 °C (1 h, 30% loss of activity); Methanocaldococcus jannaschii [Desogus 1999]

Crystal structure:
- crystal structure in complex with UTP. The primase binds the triphosphate moiety of the UTP at the active site, which includes residues Asp95, Asp97, and Asp280, essential for the nucleotidyl transfer reaction. Construction of a model between the DNA primase and a primer/template DNA for the primer synthesis; Pyrococcus horikoshii [Ito 2003]
- native and selenomethionine-substituted protein, to 1.8 and 2.2 A resolution, respectively, space group P3(2)21; Pyrococcus horikoshii [Ito 2001]
- primase domain, hanging drop vapour diffusion technique; Sulfolobus islandicus [Beck 2010a]
- strcuture of the highly conserved C-terminal regulatory domain of the large subunit to 1.7 A resolution. The evolutionarily conserved 4Fe-4S cluster is buried deeply within the protein core. DNA binding shows a strong preference for ss/dsDNA junction substrates. The enzyme interacts specifically with the C-terminal domain of the intermediate subunit of replication protein A, RPA32C; Homo sapiens [Vaithiyalingam 2014]
- structure of small subunit Prim1 at 2.2 A resolution, with citrate in its inactive forms. Dibasic citrate is bound at the nucleotide triphosphate beta, gamma-phosphate binding site through nine hydrogen bonds. The activity of Prim1 is regulated by pH and citrate; Homo sapiens [Lee 2018]
- structure of the catalytic subunit, with bound UTP and Mn2+. Primase contains the conserved catalytic prim fold domain, with a subdomain different from the archaeal and bacterial primases. Residues S160 and H166 are in direct contact with UTP; Homo sapiens [Vaithiyalingam 2014]
- vapour diffusion in sitting drops at 19°C. X-ray crystal structure of heterotrimeric PriSLX from S. solfataricus at 2.9 A resolution; Saccharolobus solfataricus [Holzer 2017]

Cloning:
- coexpression of both subunits in Saccharomyces cerevisiae and Escherichia coli; Saccharolobus solfataricus [Lao-Sirieix 2004]
- expression in Escherichia coli; Sulfolobus islandicus, Pyrococcus horikoshii, Saccharolobus solfataricus, Methanocaldococcus jannaschii [Beck 2010a, Ito 2001, Zuo 2010, Desogus 1999, Beck 2007b, Beck 2010b]
- expression in Escherichia coli as a His-tagged protein; Sulfolobus islandicus [Lipps 2003]
- expression in Escherichia coli, independently and coexpression of subunits; Pyrococcus abyssi [Le Breton 2007]
- expression in Escherichia coli, wild-type and mutant enzymes; Sulfolobus islandicus [Beck 2007a]

Purification:
- from insoluble recombinant aggregates, solubilization by addition of high concentrations of glycerol, polyethylene glycol, or Mn2+, and by incubation at 60°C; Saccharolobus solfataricus [Zuo 2010]
- recombinant protein; Methanocaldococcus jannaschii [Desogus 1999]

Names used:
- archaeo-eukaryotic primase; Saccharolobus solfataricus [e Souza 2017]
- CCDC111; Homo sapiens [Garcia-Gomez 2013]
- DNA-directed primase/polymerase protein; Homo sapiens [Garcia-Gomez 2013]
- p41; Pyrococcus furiosus [Komori 2001]
- Pab2235; Pyrococcus abyssi [Le Breton 2007]
- Pab2236; Pyrococcus abyssi [Le Breton 2007]
- PolpTN2; Thermococcus nautili [Gill 2014]
- PriL; Pyrococcus furiosus [Liu 2001]
- primase HBD; Sulfolobus islandicus [Boudet 2019]
- PrimPol; Homo sapiens [Garcia-Gomez 2013, Bergsch 2019]
- PriS; Pyrococcus furiosus [Bocquier 2001, Liu 2001]
- PriSLX; Saccharolobus solfataricus [Holzer 2017]
- protein ORF904; Sulfolobus islandicus [Lipps 2003, Beck 2007a]
- Sso0079; Saccharolobus solfataricus [Zuo 2010]
- SSO0557 (large subunit); Saccharolobus solfataricus [Hu 2012]
- SSO1048 (small subunit); Saccharolobus solfataricus [Hu 2012]

References:
[Lipps 2003] Lipps, G.; Röther, S.; Hart, C.; Krauss, G. A novel type of replicative enzyme harbouring ATPase, primase and DNA polymerase activity (2003), EMBO J., 22, 2516-2525.
[Beck 2007a] Beck, K.; Lipps, G. Properties of an unusual DNA primase from an archaeal plasmid (2007), Nucleic Acids Res., 35, 5635-5645.
[Beck 2010a] Beck, K.; Vannini, A.; Cramer, P.; Lipps, G. The archaeo-eukaryotic primase of plasmid pRN1 requires a helix bundle domain for faithful primer synthesis (2010), Nucleic Acids Res., 38, 6707-6718.
[Lee 2018] Lee, J.; Park, K.; An, J.; Kang, J.; Shen, H.; Wang, J.; Eom, S. Structural and biochemical insights into inhibition of human primase by citrate (2018), Biochem. Biophys. Res. Commun., 507, 383-388 .
[Bocquier 2001] Bocquier, A.; Liu, L.; Cann, I.; Komori, K.; Kohda, D.; Ishino, Y. Archaeal primase Bridging the gap between RNA and DNA polymerases (2001), Curr. Biol., 11, 452-456 .
[Ito 2003] Ito, N.; Nureki, O.; Shirouzu, M.; Yokoyama, S.; Hanaoka, F. Crystal structure of the Pyrococcus horikoshii DNA primase-UTP complex Implications for the mechanism of primer synthesis (2003), Genes Cells, 8, 913-923 .
[Ito 2001] Ito, N.; Nureki, O.; Yokoyama, S.; Hanaoka, F. Crystallization and preliminary x-ray analysis of a DNA primase from hyperthermophilic archaeon Pyrococcus horikoshii (2001), J. Biochem., 130, 727-730 .
[Komori 2001] Komori, K.; Ishino, Y. Replication protein A in Pyrococcus furiosus is involved in homologous DNA recombination (2001), J. Biol. Chem., 276, 25654-25660 .
[Liu 2001] Liu, L.; Komori, K.; Ishino, S.; Bocquier, A.; Cann, I.; Kohda, D.; Ishino, Y. The archaeal DNA primase Biochemical characterization of the p41-p46 complex from Pyrococcus furiosus (2001), J. Biol. Chem., 276, 45484-45490 .
[Lao-Sirieix 2004] Lao-Sirieix, S.; Bell, S. The heterodimeric primase of the hyperthermophilic archaeon Sulfolobus solfataricus possesses DNA and RNA primase, polymerase and 3'-terminal nucleotidyl transferase activities (2004), J. Mol. Biol., 344, 1251-1263 .
[Le Breton 2007] Le Breton, M.; Henneke, G.; Norais, C.; Flament, D.; Myllykallio, H.; Querellou, J.; Raffin, J. The heterodimeric primase from the euryarchaeon Pyrococcus abyssi a multifunctional enzyme for initiation and repair? (2007), J. Mol. Biol., 374, 1172-1185 .
[Zuo 2010] Zuo, Z.; Rodgers, C.J.; Mikheikin, A.L.; Trakselis, M.A. Characterization of a functional DnaG-type primase in archaea implications for a dual-primase system (2010), J. Mol. Biol., 397, 664-676 .
[Vaithiyalingam 2014] Vaithiyalingam, S.; Arnett, D.R.; Aggarwal, A.; Eichman, B.F.; Fanning, E.; Chazin, W.J. Insights into eukaryotic primer synthesis from structures of the p48 subunit of human DNA primase (2014), J. Mol. Biol., 426, 558-569 .
[Garcia-Gomez 2013] Garcia-Gomez, S.; Reyes, A.; Martinez-Jimenez, M.I.; Chocron, E.S.; Mouron, S.; Terrados, G.; Powell, C.; Salido, E.; Mendez, J.; Holt, I.J.; Blanco, L. PrimPol, an archaic primase/polymerase operating in human cells (2013), Mol. Cell, 52, 541-553 .
[Desogus 1999] Desogus, G.; Onesti, S.; Brick, P.; Rossi, M.; Pisani, F. Identification and characterization of a DNA primase from the hyperthermophilic archaeon Methanococcus jannaschii (1999), Nucleic Acids Res., 27, 4444-4450 .
[Beck 2007b] Beck, K.; Lipps, G. Properties of an unusual DNA primase from an archaeal plasmid (2007), Nucleic Acids Res., 35, 5635-5645 .
[Beck 2010b] Beck, K.; Vannini, A.; Cramer, P.; Lipps, G. The archaeo-eukaryotic primase of plasmid pRN1 requires a helix bundle domain for faithful primer synthesis (2010), Nucleic Acids Res., 38, 6707-6718 .
[Hu 2012] Hu, J.; Guo, L.; Wu, K.; Liu, B.; Lang, S.; Huang, L. Template-dependent polymerization across discontinuous templates by the heterodimeric primase from the hyperthermophilic archaeon Sulfolobus solfataricus (2012), Nucleic Acids Res., 40, 3470-3483 .
[Gill 2014] Gill, S.; Krupovic, M.; Desnoues, N.; Beguin, P.; Sezonov, G.; Forterre, P. A highly divergent archaeo-eukaryotic primase from the Thermococcus nautilus plasmid, pTN2 (2014), Nucleic Acids Res., 42, 3707-3719 .
[e Souza 2017] e Souza, E.; Diniz, M. Prediction of mutations on structure primase of the archaeon Sulfolobus solfataricus (2017), Acta Sci. Biol. Sci., 39, 463-467 .
[Boudet 2019] Boudet, J.; Devillier, J.C.; Wiegand, T.; Salmon, L.; Meier, B.H.; Lipps, G.; Allain, F.H. A small helical bundle prepares primer synthesis by binding two nucleotides that enhance sequence-specific recognition of the DNA template (2019), Cell, 176, 154-166.e13 .
[Bergsch 2019] Bergsch, J.; Allain, F.H.; Lipps, G. Recent advances in understanding bacterial and archaeoeukaryotic primases (2019), Curr. Opin. Struct. Biol., 59, 159-167 .
[Holzer 2017] Holzer, S.; Yan, J.; Kilkenny, M.; Bell, S.; Pellegrini, L. Primer synthesis by a eukaryotic-like archaeal primase is independent of its Fe-S cluster (2017), Nat. Commun., 8, 1718 .